EC 5.4.2.9: phosphoenolpyruvate mutase

Other names: PEP mutase; PEP phosphomutase; phosphoenolpyruvate phosphomutase
Class: Isomerases (EC 5.-.-.-) > Intramolecular transferases (EC 5.4.-.-) > Phosphotransferases (phosphomutases) (EC 5.4.2.-)
Reaction catalysed:
- phosphoenolpyruvate + H(+) = 3-phosphonopyruvate
Rhea reactions: phosphoenolpyruvate + H(+) = 3-phosphonopyruvate (RHEA:17013)
Comments:
- Involved in the biosynthesis of the C-P bond, although the equilibrium greatly favors phosphoenolpyruvate.
Cofactors recorded on its proteins: a divalent metal cation (1), Mg(2+) (1)
Pathways recorded on its proteins:
- Phosphorus metabolism; phosphonate biosynthesis (2)
- Secondary metabolite biosynthesis; bialaphos biosynthesis (2)
- Antibiotic biosynthesis; fosfomycin biosynthesis (1)
- Antibiotic biosynthesis (1)

Swiss-Prot proteins (6 in 6 organisms):
- Mytilus edulis (Blue mussel): P56839
- Streptomyces hygroscopicus: bcpB (P29247)
- Streptomyces rubellomurinus (strain ATCC 31215): frbD (Q0ZQ45)
- Streptomyces viridochromogenes (strain DSM 40736 / JCM 4977 / BCRC 1201 / Tue 494): ppm (O86937)
- Streptomyces wedmorensis: fom1 (P96074)
- Tetrahymena pyriformis: PEPM (P33182)
